Organism: Latilactobacillus sakei subsp. sakei (strain 23K) (Lactobacillus sakei subsp. sakei)

Sub-pathway: D-glyceraldehyde 3-phosphate and glycerone phosphate from D-glucose
Step 2 of 4: Glucose-6-phosphate isomerase, gene pgi (LCA_1179), UniProt Q38WF1, EC 5.3.1.9
  alpha-D-glucose 6-phosphate = beta-D-fructose 6-phosphate [RHEA:11816]
  Location: Cytoplasm
  Evidence for the pathway: by sequence model

Sub-pathway: D-glyceraldehyde 3-phosphate from glycerone phosphate
Step 1 of 1: Triosephosphate isomerase, gene tpiA (LCA_0606), UniProt Q38Y19, EC 5.3.1.1
  D-glyceraldehyde 3-phosphate = dihydroxyacetone phosphate [RHEA:18585]
  Location: Cytoplasm
  Evidence for the pathway: by sequence model

Sub-pathway: pyruvate from D-glyceraldehyde 3-phosphate
Step 2 of 5: Phosphoglycerate kinase, gene pgk (LCA_0605), UniProt Q38Y20, EC 2.7.2.3
  (2R)-3-phosphoglycerate + ATP = (2R)-3-phospho-glyceroyl phosphate + ADP [RHEA:14801]
  Location: Cytoplasm
  Evidence for the pathway: by sequence model
Step 3 of 5: 2,3-bisphosphoglycerate-dependent phosphoglycerate mutase 1, gene gpmA1 (LCA_0100), UniProt Q38ZH8, EC 5.4.2.11
  (2R)-2-phosphoglycerate = (2R)-3-phosphoglycerate [RHEA:15901]
  Function: Catalyzes the interconversion of 2-phosphoglycerate and 3-phosphoglycerate.
  Evidence for the pathway: by sequence model
Step 3 of 5: 2,3-bisphosphoglycerate-dependent phosphoglycerate mutase 2, gene gpmA2 (LCA_0206), UniProt Q38Z74, EC 5.4.2.11
  (2R)-2-phosphoglycerate = (2R)-3-phosphoglycerate [RHEA:15901]
  Function: Catalyzes the interconversion of 2-phosphoglycerate and 3-phosphoglycerate.
  Evidence for the pathway: by sequence model
Step 4 of 5: Enolase, gene eno (LCA_0607), UniProt Q38Y18, EC 4.2.1.11
  (2R)-2-phosphoglycerate = phosphoenolpyruvate + H2O [RHEA:10164]
  Cofactors: Mg(2+)
  Location: Cytoplasm. Secreted. Cell surface
  Function: Catalyzes the reversible conversion of 2-phosphoglycerate (2-PG) into phosphoenolpyruvate (PEP). It is essential for the degradation of carbohydrates via glycolysis.
  Evidence for the pathway: by sequence model

Pathway: glycolysis (carbohydrate degradation) in Latilactobacillus sakei subsp. sakei (strain 23K) (Lactobacillus sakei subsp. sakei).
